Organism: Prochlorococcus marinus (strain MIT 9303)

Member: D-alanine--D-alanine ligase, gene ddl (P9303_19931), UniProt A2CB75, EC 6.3.2.4
  2 D-alanine + ATP = D-alanyl-D-alanine + ADP + phosphate + H(+) [RHEA:11224]
  Cofactors: Mg(2+), Mn(2+)
  Location: Cytoplasm
  Function: Cell wall formation.
  Evidence for the pathway: by sequence model
Member: UDP-N-acetylenolpyruvoylglucosamine reductase, gene murB (P9303_00251), UniProt A2C5M2, EC 1.3.1.98
  UDP-N-acetyl-alpha-D-muramate + NADP(+) = UDP-N-acetyl-3-O-(1-carboxyvinyl)-alpha-D-glucosamine + NADPH + H(+) [RHEA:12248]
  Cofactors: FAD
  Location: Cytoplasm
  Evidence for the pathway: by sequence model
Member: UDP-N-acetylmuramate--L-alanine ligase, gene murC (P9303_00261), UniProt A2C5M3, EC 6.3.2.8
  UDP-N-acetyl-alpha-D-muramate + L-alanine + ATP = UDP-N-acetyl-alpha-D-muramoyl-L-alanine + ADP + phosphate + H(+) [RHEA:23372]
  Location: Cytoplasm
  Function: Cell wall formation.
  Evidence for the pathway: by sequence model
Member: UDP-N-acetylglucosamine--N-acetylmuramyl-(pentapeptide) pyrophosphoryl-undecaprenol N-acetylglucosamine transferase, gene murG (P9303_27911), UniProt A2CDG1, EC 2.4.1.227
  di-trans,octa-cis-undecaprenyl diphospho-N-acetyl-alpha-D-muramoyl-L-alanyl-D-glutamyl-meso-2,6-diaminopimeloyl-D-alanyl-D-alanine + UDP-N-acetyl-alpha-D-glucosamine = di-trans,octa-cis-undecaprenyl diphospho-[N-acetyl-alpha-D-glucosaminyl-(1->4)]-N-acetyl-alpha-D-muramoyl-L-alanyl-D-glutamyl-meso-2,6-diaminopimeloyl-D-alanyl-D-alanine + UDP + H(+) [RHEA:31227]
  Location: Cell inner membrane; Peripheral membrane protein; Cytoplasmic side
  Evidence for the pathway: by sequence model

Pathway: peptidoglycan biosynthesis (cell wall biogenesis) in Prochlorococcus marinus (strain MIT 9303).
